Decreased, population 1
Key event 765, AOP-Wiki

Level of organisation: Population
Component: object population quality (PCO:0000003), action decreased
Upstream events: Increased Mortality

Part of:
- Glutamate-gated chloride channel activation leading to acute mortality (AOP 113, as adverse outcome)